(25R)-3beta,4beta-dihydroxycholest-5-en-26-al + 2 reduced [adrenodoxin] + O2 + H(+) = (25R)-3beta,4beta-dihydroxycholest-5-en-26-oate + 2 oxidized [adrenodoxin] + H2O
Rhea reaction RHEA:46436

Participants:
- (25R)-3beta,4beta-dihydroxycholest-5-en-26-al [(25R)-3β,4β-dihydroxycholest-5-en-26-al]: CHEBI:86115; formula C27H44O3, charge 0; SMILES C[C@H](CCC[C@@H](C)C=O)[C@H]1CC[C@H]2[C@@H]3CC=C4[C@@H](O)[C@@H](O)CC[C@]4(C)[C@H]3CC[C@]12C
- O2 [dioxygen]: CHEBI:15379; formula O2, charge 0; SMILES O=O
- H(+) [hydron]: CHEBI:15378; formula H, charge 1; SMILES [H+]
- 2 x reduced [adrenodoxin]: GENERIC:9998; reactive part [2Fe-2S](1+) (CHEBI:33738)
- (25R)-3beta,4beta-dihydroxycholest-5-en-26-oate [(25R)-3β,4β-dihydroxycholest-5-en-26-oate(1−)]: CHEBI:86116; formula C27H43O4, charge -1; SMILES C[C@H](CCC[C@@H](C)[C@H]1CC[C@H]2[C@@H]3CC=C4[C@@H](O)[C@@H](O)CC[C@]4(C)[C@H]3CC[C@]12C)C(=O)[O-]
- H2O [water]: CHEBI:15377; formula H2O, charge 0; SMILES O
- 2 x oxidized [adrenodoxin]: GENERIC:9999; reactive part [2Fe-2S](2+) (CHEBI:33737)
Reaction SMILES (left to right): [H]C(=O)[C@H](C)CCC[C@@H](C)[C@@]1([H])CC[C@@]2([H])[C@]3([H])C/C=C4/[C@@H](O)[C@@H](O)CC[C@]4(C)[C@@]3([H])CC[C@@]21C.S1[Fe]S[Fe+]1.S1[Fe]S[Fe+]1.O=O.[H+]>>[H][C@@]12C/C=C3/[C@@H](O)[C@@H](O)CC[C@]3(C)[C@@]1([H])CC[C@@]1(C)[C@@]2([H])CC[C@]1([H])[C@H](C)CCC[C@@H](C)C(=O)[O-].S1[Fe+]S[Fe+]1.S1[Fe+]S[Fe+]1.[H]O[H]
Status: approved, chemically balanced.

Enzymes curated in Swiss-Prot (4 proteins, 4 organisms):
- Homo sapiens (Human): CYP27A1, Sterol 26-hydroxylase, mitochondrial (Q02318; physiological direction left-to-right; experimental; PMID:12077124)
- Mus musculus (Mouse): Cyp27a1, Sterol 26-hydroxylase, mitochondrial (Q9DBG1; physiological direction left-to-right; by similarity)
- Oryctolagus cuniculus (Rabbit): CYP27A1, Sterol 26-hydroxylase, mitochondrial (P17177; physiological direction left-to-right; by similarity)
- Rattus norvegicus (Rat): Cyp27a1, Sterol 26-hydroxylase, mitochondrial (P17178; physiological direction left-to-right; by similarity)

Literature: PMID:12077124
